MNXR163358: Folylpolyglutamyl Synthetase

Reaction: (6S)-5,6,7,8-tetrahydrofolate (MNXM1103936) + 6 ATP (MNXM3) + 6 L-glutamate (MNXM741173) = 6 H(+) (MNXM1) + 6 ADP (MNXM40333) + Heptaglutamyl folate (THF) (MNXM5780) + 6 phosphate (MNXM9)
Mass and charge balanced.
Compounds:
- (6S)-5,6,7,8-tetrahydrofolate (MNXM1103936; chebi:57453), C19H21N7O6, charge -2, SMILES NC1=NC2=C(N[C@@H](CNC3=CC=C(C(=O)N[C@@H](CCC(=O)[O-])C(=O)[O-])C=C3)CN2)C(=O)N1
- ATP (MNXM3; chebi:30616), C10H12N5O13P3, charge -4, SMILES NC1=NC=NC2=C1N=CN2[C@@H]1O[C@H](COP(=O)([O-])OP(=O)([O-])OP(=O)([O-])[O-])[C@@H](O)[C@H]1O
- L-glutamate (MNXM741173; chebi:29985), C5H8NO4, charge -1, SMILES [NH3+][C@@H](CCC(=O)[O-])C(=O)[O-]
- H(+) (MNXM1; mnx:PROTON), H, charge 1, SMILES [H+]
- ADP (MNXM40333; chebi:456216), C10H12N5O10P2, charge -3, SMILES NC1=NC=NC2=C1N=CN2[C@@H]1O[C@H](COP(=O)([O-])OP(=O)([O-])[O-])[C@@H](O)[C@H]1O
- Heptaglutamyl folate (THF) (MNXM5780; biggM:7thf), C49H57N13O24, charge -8, SMILES NC1=NC2=C(NC(CNC3=CC=C(C(=O)N(C(=O)CCC(N)C(=O)[O-])[C@](C(=O)CCC(N)C(=O)[O-])(C(=O)OC(=O)CCC(N)C(=O)[O-])C(C(=O)CCC(N)C(=O)[O-])(C(=O)CCC(N)C(=O)[O-])C(C(=O)[O-])C(=O)CCC(N)C(=O)[O-])C=C3)CN2)C([O-])=N1
- phosphate (MNXM9; chebi:43474), HO4P, charge -2, SMILES [H]OP(=O)([O-])[O-]

The same reaction in each source database:
- BiGG r1382_1 (Folylpolyglutamyl Synthetase): 6 ADP C10H12N5O10P2 + 6 H+ + 6 Phosphate + Heptaglutamyl folate (THF) = 6 ATP C10H12N5O13P3 + 6 L-Glutamate + 5,6,7,8-Tetrahydrofolate
- VMH r1382: 6 ATP + 6 L-glutamate + 5,6,7,8-Tetrahydrofolate => 6 h + 6 ADP + 6 hydrogenphosphate + heptaglutamyl folate (THF)
